Relations between molecules in a Homo sapiens pathway from NCI Pathway Interaction Database.
These relations were computed from reaction records, so a cited paper may support only one of the underlying steps.

ATM controls phosphorylation of PLK3 [PMID 11551930, 12242661].
PLK3 controls phosphorylation of CDC25C [PMID 11897663, 14968113, 18062778, 21712546, 32637030]; CHEK2 [PMID 12242661, 16481012, 17918214]; TP53 [PMID 8327466, 10202145, 10570149, 10656795, 10673500, 10673501 and 108 more].
PLK3 controls expression of CCNE1 [PMID 17264206].

Genes (6): ATM, CCNE1, CDC25C, CHEK2, PLK3, TP53

Pathway: PLK3 signaling events